glycine dehydrogenase (cyanide-forming)
Rhea reaction RHEA:15821

Enzyme classification: EC 1.4.99.5, glycine dehydrogenase (cyanide-forming)
Equation: glycine + 2 A = hydrogen cyanide + 2 AH2 + CO2
Left side:
- glycine [glycine zwitterion]: CHEBI:57305; formula C2H5NO2, charge 0; SMILES [NH3+]CC(=O)[O-]
- 2 x A [hydrogen acceptor]: CHEBI:13193; formula R, charge 0; SMILES *
Right side:
- hydrogen cyanide: CHEBI:18407; formula CHN, charge 0; SMILES C#N
- CO2 [carbon dioxide]: CHEBI:16526; formula CO2, charge 0; SMILES O=C=O
- 2 x AH2 [hydrogen donor]: CHEBI:17499; formula H2R, charge 0; SMILES [H]*[H]
Reaction SMILES (left to right): [NH3+]CC(=O)[O-].*.*>>C#N.[H]*[H].[H]*[H].O=C=O
Status: approved, chemically balanced.
Gene Ontology function: GO:0050622 glycine dehydrogenase (cyanide-forming) activity
Cross-references: MetaCyc 1.4.99.5-RXN; KEGG R05704

Enzymes curated in Swiss-Prot (6 proteins, 2 organisms):
- Pseudomonas aeruginosa (strain ATCC 15692 / DSM 22644 / CIP 104116 / JCM 14847 / LMG 12228 / 1C / PRS 101 / PAO1): hcnC, Hydrogen cyanide synthase subunit HcnC (G3XD12; experimental; PMID:10763748, PMID:233722); hcnA, Hydrogen cyanide synthase subunit HcnA (G3XD67; experimental; PMID:10763748, PMID:233722); hcnB, Hydrogen cyanide synthase subunit HcnB (Q9I1S2; experimental; PMID:10763748, PMID:233722)
- Pseudomonas protegens (strain DSM 19095 / LMG 27888 / CFBP 6595 / CHA0): hcnA, Hydrogen cyanide synthase subunit HcnA (O85226; by similarity); hcnB, Hydrogen cyanide synthase subunit HcnB (O85227; by similarity); hcnC, Hydrogen cyanide synthase subunit HcnC (O85228; by similarity)

Literature: PMID:10763748, PMID:9620970, PMID:234422, PMID:233722
